Module: Podophyllotoxin biosynthesis, coniferyl alcohol => podophyllotoxin
KEGG module M00902
Class: Pathway modules > Biosynthesis of other secondary metabolites > Biosynthesis of phytochemical compounds

## Reaction steps
1) Coniferyl alcohol => (+)-Pinoresinol. Coniferyl alcohol <=> (+)-Pinoresinol (R12126).
2) (+)-Pinoresinol => Lariciresinol. Lariciresinol + NADP+ <=> (+)-Pinoresinol + NADPH + H+ (R10225, EC 1.23.1.1); catalysed by pinoresinol/lariciresinol reductase (PLR, K21568). Genes: Arabidopsis PRR1, PRR2.
3) Lariciresinol => Secoisolariciresinol. Secoisolariciresinol + NADP+ <=> Lariciresinol + NADPH + H+ (R10226, EC 1.23.1.2); catalysed by pinoresinol/lariciresinol reductase (PLR, K21568). Genes: Arabidopsis PRR1, PRR2.
4) Secoisolariciresinol => Matairesinol. Secoisolariciresinol + 2 NAD+ <=> Matairesinol + 2 NADH + 2 H+ (R10129, EC 1.1.1.331); catalysed by secoisolariciresinol dehydrogenase (SDH, K19650).
5) Matairesinol => Pluviatolide. Matairesinol + [Reduced NADPH---hemoprotein reductase] + Oxygen <=> Pluviatolide + [Oxidized NADPH---hemoprotein reductase] + 2 H2O (R11222, EC 1.14.19.72); catalysed by (-)-pluviatolide synthase (CYP719A23_24, K21207).
6) Pluviatolide => Bursehernin. S-Adenosyl-L-methionine + Pluviatolide <=> S-Adenosyl-L-homocysteine + Bursehernin (R11230, EC 2.1.1.323); catalysed by (-)-pluviatolide 4-O-methyltransferase (OMT3, K21203).
7) Bursehernin => (-)-5'-Demethylyatein. Bursehernin + [Reduced NADPH---hemoprotein reductase] + Oxygen <=> (-)-5'-Demethylyatein + [Oxidized NADPH---hemoprotein reductase] + H2O (R11211, EC 1.14.14.131, 1.14.13.213); catalysed by bursehernin 5'-monooxygenase (CYP71CU1, K21205).
8) (-)-5'-Demethylyatein => Casimiroedine. S-Adenosyl-L-methionine + (-)-5'-Demethylyatein <=> S-Adenosyl-L-homocysteine + Dihydroanhydropodorhizol (R11545, EC 2.1.1.330); catalysed by 5'-demethylyatein 5'-O-methyltransferase (OMT1, K21204).
9) Casimiroedine => Deoxypodophyllotoxin. Dihydroanhydropodorhizol + 2-Oxoglutarate + Oxygen <=> Deoxypodophyllotoxin + Succinate + CO2 + H2O (R11210, EC 1.14.20.8); catalysed by (-)-deoxypodophyllotoxin synthase (K21202).
10) Deoxypodophyllotoxin => Podophyllotoxin. Deoxypodophyllotoxin <=> Podophyllotoxin (R12127).

## Required orthologs, block by block
1) pinoresinol/lariciresinol reductase (PLR, K21568)
2) secoisolariciresinol dehydrogenase (SDH, K19650)
3) (-)-pluviatolide synthase (CYP719A23_24, K21207)
4) (-)-pluviatolide 4-O-methyltransferase (OMT3, K21203)
5) bursehernin 5'-monooxygenase (CYP71CU1, K21205)
6) 5'-demethylyatein 5'-O-methyltransferase (OMT1, K21204)
7) (-)-deoxypodophyllotoxin synthase (K21202)

## Logical definition
K21568 K19650 K21207 K21203 K21205 K21204 K21202

## Pathways
Biosynthesis of various plant secondary metabolites (map00999)
Metabolic pathways (map01100)
Biosynthesis of secondary metabolites (map01110)

## References
Lau W and Sattely ES. Six enzymes from mayapple that complete the biosynthetic pathway to the etoposide aglycone. Science 349:1224-8 (2015) doi:10.1126/science.aac7202
Yang L et al. Chilling temperature stimulates growth, gene over-expression and podophyllotoxin biosynthesis in Podophyllum hexandrum Royle. Plant Physiol Biochem 107:197-203 (2016) doi:10.1016/j.plaphy.2016.06.010
